Curated lipid reactions of one Homo sapiens enzyme (SwissLipids):

- 11-deoxycortisol + 2 H+ + O2 + 2 reduced [adrenodoxin] => cortisol + 2 oxidized [adrenodoxin] + H2O [RHEA:46101]
- 2 reduced [adrenodoxin] + O2 + 21-hydroxyprogesterone + 2 H+ => H2O + corticosterone + 2 oxidized [adrenodoxin] [RHEA:46105]
- 2 reduced [adrenodoxin] + 1 corticosterone + 2 H+ + 1 O2 => 1 H2O + 1 18-hydroxycorticosterone + 2 oxidized [adrenodoxin] [RHEA:11873]
- 2 H+ + 1 O2 + 2 reduced [adrenodoxin] + 1 18-hydroxycorticosterone => 2 oxidized [adrenodoxin] + 1 aldosterone + 2 H2O [RHEA:50793]

Together, these records describe CYP11B2 (Cytochrome P450 11B2, mitochondrial, P19099), Homo sapiens.